Compound: D-Apionate
KEGG compound C22219

## Reactions
* D-Apionate + NAD+ <=> 3-Oxoisoapionate + NADH + H+ (R12503, EC 1.1.1.421)
* D-Apionolactone + H2O <=> D-Apionate (R12670, EC 3.1.1.115)
